Data on one enzyme class from the literature (BRENDA) (part 2 of 4)
Reaction: 1-aminocyclopropane-1-carboxylate + ascorbate + O2 = ethylene + cyanide + dehydroascorbate + CO2 + 2 H2O
Variants in Malus domestica: R175G (site-directed mutagenesis, the mutant shows reduced activity compared to the wild-type enzyme) [Dilley 2013b]; R175H (site-directed mutagenesis, the mutant shows reduced activity compared to the wild-type enzyme) [Dilley 2013b]; R175K (site-directed mutagenesis, the mutant shows reduced activity compared to the wild-type enzyme) [Dilley 2013b]; R175Q (site-directed mutagenesis, the mutant shows reduced activity compared to the wild-type enzyme) [Dilley 2013b]; R244K (site-directed mutagenesis, the mutant shows reduced activity compared to the wild-type enzyme) [Dilley 2013b]; R244K/S246A (site-directed mutagenesis, the mutant shows reduced activity compared to the wild-type enzyme) [Dilley 2013b]; R244K/T157A (site-directed mutagenesis, the mutant shows reduced activity compared to the wild-type enzyme) [Dilley 2013b]; R299E (site-directed mutagenesis, inactive mutant) [Dilley 2013b]; R299H (site-directed mutagenesis, the mutant shows reduced activity compared to the wild-type enzyme) [Dilley 2013b]; R299K (site-directed mutagenesis, the mutant shows reduced activity compared to the wild-type enzyme) [Dilley 2013b]; R299L (site-directed mutagenesis, the mutant shows reduced activity compared to the wild-type enzyme) [Dilley 2013b]; S246A (site-directed mutagenesis, the mutant shows reduced activity compared to the wild-type enzyme) [Dilley 2013b]; S246A/R244K/T157A (site-directed mutagenesis, the mutant shows reduced activity compared to the wild-type enzyme) [Dilley 2013b]; T157A (site-directed mutagenesis, the single-point mutation does not affect the substrate 1-aminocyclopropane-1-carboxylate Km but drastically reduces enzyme ACCO activity) [Dilley 2013b]; W203F (site-directed mutagenesis, the mutant shows reduced activity compared to the wild-type enzyme) [Dilley 2013b]; Y251F (site-directed mutagenesis, the mutant shows reduced activity compared to the wild-type enzyme) [Dilley 2013b]
Subunits in Malus domestica: monomer (1 * 35000, SDS-PAGE) [Dong 1992]
Molecular weight in Malus domestica: 35000 Da (1 * 35000, SDS-PAGE) [Dong 1992]; 39000 Da (gel filtration) [Dong 1992]; 35350 Da (determined by SDA-PAGE and Western blot analysis) [Binnie 2009]; 36310 Da (determined by SDA-PAGE and Western blot analysis) [Binnie 2009]
pH optimum in Malus domestica: 7.2 (assay at) [Dong 1992, Dilley 2013b]; activity at different pH values is dependent on CO2 concentration [Fernandez-Maculet 1993, Mizutani 1995]; 7-7.5 [Fernandez-Maculet 1993]; 6.7 (at 20% CO2) [Mizutani 1995]; 7.4 (at ambient CO2) [Mizutani 1995]; 7 (assay at) [Charng 2001]; 7.2 [Binnie 2009]; 7.5 [Binnie 2009]; 7.8 [Binnie 2009]
pH range in Malus domestica: 6.5-8.5 [Binnie 2009]; 6.5-8 [Binnie 2009]
Temperature optimum in Malus domestica: 30 °C (assay at) [Dong 1992, Fernandez-Maculet 1993, Charng 2001]; 20 °C (assay at) [Dilley 2013b]
Cloning in Malus domestica: expressed in Escherichia coli [Dong 1992, Charng 2001]; into the vector pGEM-T Easy and subsequently into pProEX-1 for expression of the protein in Escherichia coli BL21 cells [Binnie 2009]; expressed in Escherichia coli BL21(DE3) cells [Dilley 2013a]; recombinant expression of His-tagged wild-type and mutant enzymes in Escherichia coli strain BL21(DE) plysS [Dilley 2013b]
Purification in Malus domestica: 180fold to near homogeneity [Dong 1992]; recombinant from Escherichia coli [Charng 2001]; recombinant ACO is purified by affinity chromatography using nickel nitrilotriacetic acid resin, furthermore Sephadex G-25 resin and a Mono-Q column are used, in addition ACO is extracted from apple leaf and fruit tissue [Binnie 2009]; ammonium sulfate precipitation, column chromatography, and gel filtration [Dilley 2013a]; recombinant His-tagged wild-type and mutant enzymes from Escherichia coli strain BL21(DE) plysS by nickel affinity chromatography, ammonium sulfate precipitation [Dilley 2013b]
Reaction and mechanism in Solanum lycopersicum: 1-aminocyclopropane-1-carboxylate + ascorbate + O2 = ethene + cyanide + dehydroascorbate + CO2 + 2 H2O (catalytic mechanism) [Pirrung 1999, Thrower 2001]; 1-aminocyclopropane-1-carboxylate + ascorbate + O2 = ethene + cyanide + dehydroascorbate + CO2 + 2 H2O (reaction mechanism) [Mirica 2008a]
Natural substrates and products in Solanum lycopersicum: 1-aminocyclopropane-1-carboxylate + ascorbate + O2 -> ethylene + cyanide + dehydroascorbate + CO2 + H2O [Zhang 1995, Bidonde 1998, Mirica 2008a]; 1-aminocyclopropane-1-carboxylate + ascorbate + O2 -> ethylene + cyanide + dehydroascorbate + CO2 + H2O (biosynthesis of plant signalling molecule ethylene) [Zhang 1997, Pirrung 1999]; 1-aminocyclopropane-1-carboxylate + ascorbate + O2 -> ethylene + cyanide + dehydroascorbate + CO2 + H2O (catalyses the final step in ethylene biosynthesis) [Thrower 2001]; 1-aminocyclopropane-1-carboxylate + ascorbate + O2 + H+ -> ethylene + cyanide + dehydroascorbate + CO2 + H2O [Brisson 2012]; 1-aminocyclopropane-1-carboxylate + ascorbate + O2 -> ethylene + cyanide + dehydroascorbate + CO2 + 2 H2O [Yu 2011, Chersicola 2017]
Substrates and products in Solanum lycopersicum: 1-amino-2-ethylcyclopropane-1-carboxylate + L-ascorbate + O2 -> 1-butene + cyanide + dehydroascorbate + CO2 + H2O (prefers mixture of 1R,2S- and 1S,2R-amino-2-ethylcyclopropane-1-carboxylate, less effective with racemic mixture of 1R,2R- and 1S,2S-diastereomers) [Zhang 1995]; 1-aminocyclopropane-1-carboxylate + 5,6-O-isopropylidine L-ascorbate + O2 -> ethylene + cyanide + 5,6-O-isopropylidine L-dehydroascorbate + CO2 + H2O (better cosubstrate than L-ascorbate) [Zhang 1995]; 1-aminocyclopropane-1-carboxylate + D-ascorbate + O2 -> ethylene + cyanide + D-dehydroascorbate + CO2 + H2O (better cosubstrate than L-ascorbate) [Zhang 1995]; 1-aminocyclopropane-1-carboxylate + L-ascorbate + O2 -> ethylene + cyanide + dehydroascorbate + CO2 + H2O (i.e. ACC) [Zhang 1995, Zhang 1997, Bidonde 1998, Pirrung 1999, Thrower 2001]; L-galactono-gamma-lactone is no cosubstrate [Zhang 1995]; 1-amino-2-ethylcyclopropane-1-carboxylate + L-ascorbate + O2 -> 1-butene + cyanide + dehydroascorbate + CO2 + H2O [Pirrung 1999]; 1-amino-2-methylcyclopropane-1-carboxylate + L-ascorbate + O2 -> ? [Pirrung 1999]; 1-aminocyclopropane-1-carboxylate + L-ascorbate + O2 -> ethylene + cyanide + dehydroascorbate + CO2 + H2O (specific for the substrates) [Thrower 2001]; 1-aminocyclopropane-1-carboxylate + ascorbate + O2 -> ethylene + cyanide + dehydroascorbate + CO2 + H2O (kinetics and mechanism of O2 activation, the rate-determining step is the formation of an FeIV=O species, which acts as the reactive intermediate in substrate oxidation, the FeIV=O species is linked to a rate-limiting proton or hydrogen atom transfer step, overview) [Mirica 2008a]
Cofactors in Solanum lycopersicum: ascorbate (best at 20 mM, kinetics, overview) [Mirica 2008a]; ascorbate [Brisson 2012, Yu 2011, Chersicola 2017]
Metals and ions in Solanum lycopersicum: Fe2+ (required) [Zhang 1997, Thrower 2001]; Fe2+ (iron binding ligands are His177, Asp179, His234) [Zhang 1997]; Fe2+ (absolutely required) [Bidonde 1998]; Fe2+ [Pirrung 1999]; Fe2+ (a single bound Fe2+ per monomer) [Thrower 2001]; Fe2+ (kinetic role in catalysis forming oxygen complexes, overview) [Mirica 2008a]; Fe2+ (a nonheme Fe(II)-containing enzyme) [Brisson 2012]
Activators (+) in Solanum lycopersicum: ascorbate (required) [Zhang 1995, Thrower 2001]; ascorbate (cannot be replaced by DTT or NADH) [Zhang 1995]; bovine serum albumin (stimulates the recombinant enzyme by 41% at 0.1 mM) [Zhang 1995]; catalase (recombinant enzyme, stimulates by 36% at 0.5 mg/ml) [Zhang 1995]; CO2 (requires HCO3-/CO2 mixture) [Zhang 1995]; dithiothreitol (recombinant enzyme, stimulates by 38% at 1 mM) [Zhang 1995]; ethylene (stimulates) [Zhang 1995]; ascorbate (3 isozymes: absolutely dependent on invitro, no requirement in vivo) [Bidonde 1998]; CO2 (absolutely dependent on) [Bidonde 1998]; CO2 [Pirrung 1999]; CO2 (activates) [Thrower 2001]; no activation by bisulfite, isozyme AOC1 [Thrower 2001]; O2 (required) [Thrower 2001]; bicarbonate (the enzyme requires the presence of CO2 or bicarbonate for activity) [Brisson 2012]; methyl jasmonate (0.02 mM methyl jasmonate increases the activity of the enzyme to 148%. 0.2 mM and 1.0 mM methyl jasmonate increases enzyme activity by 46% and 47%, while 0.05 mM induces a smaller elevation of activity by 21% in tomato fruits) [Yu 2011]
Inhibitors (-) in Solanum lycopersicum: diethyl dicarbonate (complete inactivation at 1.5 mM, pH 6.8, after 20 min) [Zhang 1995]; 1,10-phenanthroline [Bidonde 1998]; Co2+ [Bidonde 1998]; EDTA [Bidonde 1998]; n-propyl gallate (free-radical scavenger; free-radical scavenger; free-radical scavenger) [Bidonde 1998]; 1-aminocyclopropane-1-carboxylate (slight inhibition at high concentration) [Thrower 2001]; Zn2+ (competitive to Fe2+) [Thrower 2001]; (1-amino-1-methyl)ethylphosphonic acid (competitive inhibitor versus both 1-aminocyclopropane-1-carboxylate and bicarbonate) [Brisson 2012]; 1-aminocyclopropane-1-phosphonic acid (competitive inhibitor versus both 1-aminocyclopropane-1-carboxylate and bicarbonate) [Brisson 2012]; 2-aminoisobutyric acid (competitive inhibitor; competitive inhibitor) [Yu 2011]; alpha-aminoisobutyric acid (competitive inhibitor; competitive inhibitor) [Yu 2011]
Ki in Solanum lycopersicum: 38.9 mM for 1-aminocyclopropane-1-carboxylate (recombinant isozyme ACO1, in presence of 5 mM L-ascorbate and 20 mM CO2/HCO3-, pH 7.2, 25°C) [Thrower 2001]; 1.5 mM for 1-aminocyclopropane-1-phosphonic acid (in 50 mM MOPS, pH 7.0, at 29°C) [Brisson 2012]; 2.3 mM for (1-amino-1-methyl)ethylphosphonic acid (in 50 mM MOPS, pH 7.0, at 29°C) [Brisson 2012]
KM in Solanum lycopersicum: 0.0053 mM for Fe2+ (recombinant enzyme, in presence of 5 mM L-ascorbate and 10 mM HCO3-, pH 7.2, 28°C) [Zhang 1995]; 0.032 mM for 1-aminocyclopropane-1-carboxylate (recombinant enzyme, in presence of 5mM L-ascorbate and 10 mM HCO3-, pH 7.2, 28°C) [Zhang 1995]; 1 mM for 5,6-O-isopropylidine L-ascorbate (recombinant enzyme, in presence of 5 mM L-ascorbate and 10 mM HCO3-, pH 7.2, 28°C) [Zhang 1995]; 1.7 mM for D-ascorbate (recombinant enzyme, in presence of 5 mM L-ascorbate and 10 mM HCO3-, pH 7.2, 28°C) [Zhang 1995]; 16.7 mM for L-ascorbate (recombinant enzyme, in presence of 5 mM L-ascorbate and 10 mM HCO3-, pH 7.2, 28°C) [Zhang 1995]; 0.00029 mM for Fe2+ (recombinant mutant H177E, in presence of 5 mM L-ascorbate and 10 mM HCO3-, pH 7.2, 28°C) [Zhang 1997]; 0.00043 mM for Fe2+ (recombinant wild-type enzyme, in presence of 5 mM L-ascorbate and 10 mM HCO3-, pH 7.2, 28°C) [Zhang 1997]; 0.00047 mM for Fe2+ (recombinant mutant H56Q, in presence of 5 mM L-ascorbate and 10 mM HCO3-, pH 7.2, 28°C) [Zhang 1997]; 0.0046 mM for Fe2+ (recombinant mutant D179E, in presence of 5 mM L-ascorbate and 10 mM HCO3-, pH 7.2, 28°C) [Zhang 1997]; 0.042 mM for 1-aminocyclopropane-1-carboxylate (recombinant mutant H177E, in presence of 5 mM L-ascorbate and 10 mM HCO3-, pH 7.2, 28°C) [Zhang 1997]; 0.083 mM for 1-aminocyclopropane-1-carboxylate (recombinant wild-type enzyme, in presence of 5 mM L-ascorbate and 10 mM HCO3-, pH 7.2, 28°C) [Zhang 1997]; 0.121 mM for 1-aminocyclopropane-1-carboxylate (recombinant mutant H56Q, in presence of 5 mM L-ascorbate and 10 mM HCO3-, pH 7.2, 28°C) [Zhang 1997]; 0.132 mM for 1-aminocyclopropane-1-carboxylate (recombinant mutant D179E, in presence of 5 mM L-ascorbate and 10 mM HCO3-, pH 7.2, 28°C) [Zhang 1997]; 0.012 mM for 1-aminocyclopropane-1-carboxylate (recombinant isozyme ACO1, in presence of 3mM L-ascorbate, pH 7.2, 29°C) [Bidonde 1998]; 0.013 mM for 1-aminocyclopropane-1-carboxylate (recombinant isozyme ACO1, in presence of 3mM L-ascorbate, pH 7.2, 29°C) [Bidonde 1998]; 0.029 mM for 1-aminocyclopropane-1-carboxylate (recombinant isozyme ACO1, in presence of 3mM L-ascorbate and 10 mM HCO3-, pH 7.2, 29°C) [Bidonde 1998]; 0.03 mM for 1-aminocyclopropane-1-carboxylate (recombinant isozyme ACO1, in presence of 3mM L-ascorbate, pH 7.2, 29°C) [Bidonde 1998]; 0.03 mM for 1-aminocyclopropane-1-carboxylate (recombinant isozyme ACO1, in presence of 3mM L-ascorbate and 10 mM HCO3-, pH 7.2, 29°C) [Bidonde 1998]; 0.067 mM for 1-aminocyclopropane-1-carboxylate (recombinant isozyme ACO1, in presence of 3mM L-ascorbate and 10 mM HCO3-, pH 7.2, 29°C) [Bidonde 1998]
KM in Solanum lycopersicum: 0.028 mM for O2 (recombinant isozyme ACO1, in presence of 0.5 mM L-ascorbate and 20 mM CO2/HCO3-, pH 7.2, 25°C) [Thrower 2001]; 0.077 mM for 1-aminocyclopropane-1-carboxylate (recombinant isozyme ACO1, in presence of 0.5 mM L-ascorbate and 20 mM CO2/HCO3-, pH 7.2, 25°C) [Thrower 2001]; 4.6 mM for L-ascorbate (recombinant isozyme ACO1, in presence of 0.5 mM L-ascorbate and 20 mM CO2/HCO3-, pH 7.2, 25°C) [Thrower 2001]; steady-state kinetics, solvent isotope effects, and competitive oxygen kinetic isotope effects, overview [Mirica 2008a]; 0.15 mM for 1-aminocyclopropane-1-carboxylate (in 50 mM MOPS, pH 7.0, at 29°C) [Brisson 2012]; 2.7 mM for ascorbate (in 50 mM MOPS, pH 7.0, at 29°C) [Brisson 2012]
kcat in Solanum lycopersicum: 0.00867 s-1 for 1-aminocyclopropane-1-carboxylate (recombinant mutant D179E, in presence of 5 mM L-ascorbate and 10 mM HCO3-, pH 7.2, 28°C) [Zhang 1997]; 0.0095 s-1 for 1-aminocyclopropane-1-carboxylate (recombinant mutant H177E, in presence of 5 mM L-ascorbate and 10 mM HCO3-, pH 7.2, 28°C) [Zhang 1997]; 5.17 s-1 for 1-aminocyclopropane-1-carboxylate (recombinant mutant H56Q, in presence of 5 mM L-ascorbate and 10 mM HCO3-, pH 7.2, 28°C) [Zhang 1997]; 5.9 s-1 for 1-aminocyclopropane-1-carboxylate (recombinant wild-type enzyme, in presence of 5 mM L-ascorbate and 10 mM HCO3-, pH 7.2, 28°C) [Zhang 1997]; 0.223 s-1 for 1-aminocyclopropane-1-carboxylate (pH 7.2, 25°C, 2 mM ascorbate, recombinant enzyme) [Mirica 2008a]; 0.612 s-1 for 1-aminocyclopropane-1-carboxylate (pH 7.2, 25°C, 20 mM ascorbate, recombinant enzyme) [Mirica 2008a]; 0.19 s-1 for 1-aminocyclopropane-1-carboxylate (in 50 mM MOPS, pH 7.0, at 29°C) [Brisson 2012]; 0.2 s-1 for ascorbate (in 50 mM MOPS, pH 7.0, at 29°C) [Brisson 2012]
Specific activity in Solanum lycopersicum: 0.035 µmol/min/mg (purified enzyme) [Zhang 1995]; 0.003 µmol/min/mg (partially purified recombinant isozyme ACO2) [Bidonde 1998]; 0.012 µmol/min/mg (partially purified recombinant isozyme ACO3) [Bidonde 1998]; 0.025 µmol/min/mg (partially purified recombinant isozyme ACO1) [Bidonde 1998]
Function in Solanum lycopersicum: physiological function (the enzyme is involved in methyl jasmonate-induced resistance in tomato) [Yu 2011]; metabolism (two tomato ACO genes, LeACO1, and LeACO4 encode the last enzyme in ethylene biosynthesis, 1-aminocyclopropane-1-carboxylate oxidase (ACO) catalyzes the terminal step in ethylene biosynthesis) [Chersicola 2017]; physiological function (the ethylene biosynthesis genes LeACO1 is preferentially expressed in vascular tissues, and is only moderately ethylene sensitive during pedicel abscission) [Chersicola 2017]; physiological function (the ethylene biosynthesis genes LeACO4 is preferentially expressed in vascular tissues, and is only moderately ethylene sensitive during pedicel abscission) [Chersicola 2017]; physiological function (rate-limiting step in ethylene production) [Houben 2019]
Localisation in Solanum lycopersicum: cytoplasm [Chersicola 2017]; immunolocalization study [Chersicola 2017]
Source tissue in Solanum lycopersicum: fruit [Yu 2011, Chersicola 2017]; abscission zone (vascular tissues in the pedicel, the main expression site of LeACO1 is in cell layers just outside the flower pedicel abscission zone in its proximal and distal part) [Chersicola 2017]; flower [Chersicola 2017]; immunolocalization study and and expression pattern analysis [Chersicola 2017]; immunolocalization study and expression pattern analysis [Chersicola 2017]; phloem companion cell (after abscission induction, ACO1 protein is synthesized in phloem companion cells, in which it is localized mainly in the cytoplasm) [Chersicola 2017]; plant pedicel (vascular tissues in the pedicel, the main expression site of LeACO1 is in cell layers just outside the flower pedicel abscission zone in its proximal and distal part) [Chersicola 2017]; vascular tissue (the ethylene biosynthesis genes LeACO4 is preferentially expressed in vascular tissues) [Chersicola 2017]
Variants in Solanum lycopersicum: D179E (site-directed mutagenesis, very low activity, stimulation by bicarbonate) [Zhang 1997]; D179N (site-directed mutagenesis, no activity) [Zhang 1997]; H177D (site-directed mutagenesis, no activity) [Zhang 1997]; H177D/D179E (site-directed mutagenesis, no activity) [Zhang 1997]; H177E (site-directed mutagenesis, very low activity, stimulation by bicarbonate) [Zhang 1997]; H177Q (site-directed mutagenesis, no activity) [Zhang 1997]; H211Q (site-directed mutagenesis, slightly reduced activity) [Zhang 1997]; H234D (site-directed mutagenesis, no activity) [Zhang 1997]; H234E (site-directed mutagenesis, no activity) [Zhang 1997]; H234Q (site-directed mutagenesis, no activity) [Zhang 1997]; H39Q (site-directed mutagenesis, slightly reduced activity) [Zhang 1997]; H56Q (site-directed mutagenesis, activity similar to the wild-type) [Zhang 1997]; H94Q (site-directed mutagenesis, slightly reduced activity) [Zhang 1997]
Molecular weight in Solanum lycopersicum: 35820 Da (electron spray mass spectrometry) [Zhang 1995]
pH optimum in Solanum lycopersicum: 7.2 (assay at) [Zhang 1995, Zhang 1997, Thrower 2001, Mirica 2008a]; 6.8-7.2 [Bidonde 1998]
pH range in Solanum lycopersicum: 5.8-8 [Bidonde 1998]
Temperature optimum in Solanum lycopersicum: 28 °C (assay at) [Zhang 1995, Zhang 1997]; 29 °C [Bidonde 1998]; 25 °C (assay at) [Thrower 2001, Mirica 2008a]
Stability in Solanum lycopersicum: enzyme has a short half-life under catalytic conditions undergoing metal-catalyzed oxidative fragmentation [Zhang 1997]
Cloning in Solanum lycopersicum: overexpression in Escherichia coli BL21(DE3) [Zhang 1995]; wild-type enzyme and mutants, expression in Escherichia coli BL21(DE3) [Zhang 1997]; isozyme ACO1, DNA sequence determination and analysis, expression in Saccharomyces cerevisiae [Bidonde 1998]; isozyme ACO2, DNA sequence determination and analysis, expression in Saccharomyces cerevisiae [Bidonde 1998]; isozyme ACO3, DNA sequence determination and analysis, expression in Saccharomyces cerevisiae [Bidonde 1998]; isozyme ACO1, overexpression in Escherichia coli BL21(DE3)-pLysS [Thrower 2001]; expression in Escherichia coli [Mirica 2008a]; expressed in Escherichia coli BL21(DE3) cells [Brisson 2012]; gene aco1, quantitative reverse transcription real-time PCR expression analysis [Chersicola 2017]; gene aco4, quantitative reverse transcription real-time PCR expression analysis [Chersicola 2017]
Purification in Solanum lycopersicum: recombinant from E. coli, 9.8fold to near homogeneity [Zhang 1995]; recombinant wild-type enzyme and mutants from Escherichia coli BL21(DE3) to near homogeneity [Zhang 1997]; partial, recombinant from Saccharomyces cerevisiae [Bidonde 1998]; recombinant isozyme ACO1 from Escherichia coli BL21(DE3)-pLysS, to near homogeneity [Thrower 2001]; recombinant enzyme from Escherichia coli to homogeneity [Mirica 2008a]; DEAE Sepharose resin column chromatography [Brisson 2012]
Reaction and mechanism in Cucumis melo: 1-aminocyclopropane-1-carboxylate + ascorbate + O2 = ethene + cyanide + dehydroascorbate + CO2 + 2 H2O (catalytic mechanism) [Pirrung 1999]
Natural substrates and products in Cucumis melo: 1-aminocyclopropane-1-carboxylate + ascorbate + O2 -> ethylene + cyanide + dehydroascorbate + CO2 + H2O (absolutely dependent on CO2) [Smith 1993]; 1-aminocyclopropane-1-carboxylate + ascorbate + O2 -> ethylene + cyanide + dehydroascorbate + CO2 + H2O (biosynthesis of plant signalling molecule ethylene) [Pirrung 1999]; 1-aminocyclopropane-1-carboxylate + ascorbate + O2 -> ethylene + cyanide + dehydroascorbate + CO2 + H2O [Nunez-Palenius 2007]
Substrates and products in Cucumis melo: 1-aminocyclopropane-1-carboxylate + L-ascorbate + O2 -> ethylene + cyanide + dehydroascorbate + CO2 + H2O (absolutely dependent on CO2) [Smith 1993]; 1-aminocyclopropane-1-carboxylate + L-ascorbate + O2 -> ethylene + cyanide + dehydroascorbate + CO2 + H2O (i.e. ACC) [Smith 1993, Pirrung 1999]; 1-amino-2-ethylcyclopropane-1-carboxylate + L-ascorbate + O2 -> 1-butene + cyanide + dehydroascorbate + CO2 + H2O (stereoselectivity) [Pirrung 1999]; 1-amino-2-ethylcyclopropane-1-carboxylate + L-ascorbate + O2 -> 1-butene + cyanide + dehydroascorbate + CO2 + H2O (i.e. allo-coronamic acid) [Pirrung 1999]; 1-amino-2-methylcyclopropane-1-carboxylate + L-ascorbate + O2 -> ? (stereoselectivity) [Pirrung 1999]; 1-amino-2-methylcyclopropane-1-carboxylate + L-ascorbate + O2 -> ? (prefers mixture of 1R,2S-amino-2-methylcyclopropane-1-carboxylate) [Pirrung 1999]; 1-aminocyclopropane-1-carboxylate + L-ascorbate + O2 -> ethylene + cyanide + dehydroascorbate + CO2 + H2O (stereoselectivity) [Pirrung 1999]; 1-aminocyclopropane-1-carboxylate + ascorbate + O2 -> ethylene + cyanide + dehydroascorbate + CO2 + H2O [Smith 1992]; 2-oxoglutarate is not required for activity [Smith 1992]
Cofactors in Cucumis melo: ascorbate [Nunez-Palenius 2007]; ascorbate (absolutely required) [Smith 1992]; isoascorbate (may substitute for ascorbate, 75% of the efficiency of ascorbate) [Smith 1992]
Metals and ions in Cucumis melo: Fe2+ [Pirrung 1999, Smith 1992]
Activators (+) in Cucumis melo: CO2 (pH-dependence) [Smith 1993]; CO2 (requires HCO3-/CO2 mixture) [Smith 1993]; CO2 [Pirrung 1999]
Inhibitors (-) in Cucumis melo: carbonyl sulfide (in presence of HCO3-, noncompetitive and irreversible, not at CO2-binding site) [Smith 1993]; enzyme is inactivated when preincubated in presence of 1-aminocyclopropane-1-carboxylate, Fe2+ and ascorbate [Smith 1993]; cyclopropyl-1-aminocyclopropane-1-carboxylate (mechanism-based suicide activator) [Pirrung 1999]; 2,4,6-Trinitrobenzenesulfonate (5 mM, 0.7% residual activity) [Smith 1992]; 2,4-dinitrophenol (1 mM, 40% residual activity) [Smith 1992]; 4-Chloromercuriphenylsulfonate (1 mM, 1.7% residual activity) [Smith 1992]; EDTA (5 mM, 2.1% residual activity) [Smith 1992]; N-ethylmaleimide (1 mM, 10% residual activity) [Smith 1992]; n-propyl gallate (3 mM, 1.3% residual activity) [Smith 1992]; Salicylhydroxamic acid (1 mM, 15% residual activity) [Smith 1992]
KM in Cucumis melo: Km for O2 and 1-aminocyclopropane-1-carboxylate is dependent on HCO3-/CO2 concentration [Smith 1993]; 0.06 mM for 1-aminocyclopropane-1-carboxylate (pH 7.5, 30°C) [Smith 1992]
Expression in Cucumis melo: up-regulated (in fruits during ripening stage) [Huang 2010]
Source tissue in Cucumis melo: fruit (ripe) [Smith 1993]; pericarp [Smith 1993]; fruit [Nunez-Palenius 2007]
Variants in Cucumis melo: expression of the antisense enzyme construct in the male parental line of Galia, co-transformation using the Agrobacterium tumefaciens system with antisense CMACO-1 and CP4 genes, phenotype with reduced growth and latered fruit properties, overview [Nunez-Palenius 2007]
Subunits in Cucumis melo: x * 41000, SDS-PAGE [Smith 1992]
Molecular weight in Cucumis melo: 41000 Da (x * 41000, SDS-PAGE) [Smith 1992]
pH optimum in Cucumis melo: 7.5 [Smith 1992]
Cloning in Cucumis melo: expression in transgenic plants [Nunez-Palenius 2007]
Purification in Cucumis melo: partial [Smith 1992]
Natural substrates and products in Pyrus communis: 1-aminocyclopropane-1-carboxylate + ascorbate + O2 -> ethylene + cyanide + dehydroascorbate + CO2 + H2O (catalyses the final step in ethylene biosynthesis) [Vioque 1998]; 1-aminocyclopropane-1-carboxylate + ascorbate + O2 -> ethylene + cyanide + dehydroascorbate + CO2 + H2O [Vioque 1994]; 1-aminocyclopropane-1-carboxylate + ascorbate + O2 -> ethylene + cyanide + dehydroascorbate + CO2 + H2O (the enzyme is regulated by jasmonates) [Kondo 2007]
Substrates and products in Pyrus communis: 1-aminocyclopropane-1-carboxylate + L-ascorbate + O2 -> ethylene + cyanide + dehydroascorbate + CO2 + H2O (specific for 1-aminocyclopropane-1-carboxylate) [Vioque 1998]; 1-aminocyclopropane-1-carboxylate + L-ascorbate + O2 -> ethylene + cyanide + dehydroascorbate + CO2 + H2O (i.e. ACC) [Vioque 1998, Vioque 1994]; 1-aminocyclopropane-1-carboxylate + L-ascorbate + O2 -> ethylene + cyanide + dehydroascorbate + CO2 + H2O (absolutely dependent on CO2) [Vioque 1994]; 1-aminocyclopropane-1-carboxylate + L-ascorbate + O2 -> ethylene + cyanide + dehydroascorbate + CO2 + H2O (absolutely dependent on ascorbate) [Vioque 1994]; 1-aminocyclopropane-1-carboxylate + ascorbate + O2 -> ethylene + cyanide + dehydroascorbate + CO2 + H2O [Kondo 2007]
Cofactors in Pyrus communis: ascorbate [Kondo 2007]
Metals and ions in Pyrus communis: Fe2+ [Vioque 1998]; Fe2+ (absolutely required) [Vioque 1994]
Activators (+) in Pyrus communis: ascorbate (cannot be replaced by glutathione and NADPH) [Vioque 1998]; ascorbate (required invitro, inhibitory in vivo) [Vioque 1998]; CO2 (activates) [Vioque 1998]; CO2 (required) [Vioque 1998]; dithiothreitol (activates in presence of ascorbate, but cannot replace ascorbate) [Vioque 1998]; ascorbate (absolutely dependent on) [Vioque 1994]; CO2 (absolutely dependent on) [Vioque 1994]; CO2 (best at 14% or higher) [Vioque 1994]; O2 (dependent on) [Vioque 1994]; Triton X-100 (best at 0.8% or above) [Vioque 1994]; dihydrojasmonate (exogenously applied onto fruit skin, it induces the enzyme and the ethylene production in fruits at day 0 of ripening, in the climacteric stage at day 20 of ripening at 20°C the ethylene production increases without enzyme induction in trested and untreated fruits, overview) [Kondo 2007]
Inhibitors (-) in Pyrus communis: 2-oxoglutarate (at 1 mM) [Vioque 1998]; ascorbate (required in vitro, inhibitory in vivo) [Vioque 1998]; catalase [Vioque 1998]; alpha-aminoisobutyric acid [Vioque 1994]; Co2+ [Vioque 1994]
Ki in Pyrus communis: 4.2 mM for alpha-aminoisobutyric acid (pH 6.7, 30°C) [Vioque 1994]
KM in Pyrus communis: 0.057 mM for 1-aminocyclopropane-1-carboxylate (pH 6.7, 30°C) [Vioque 1994]
Specific activity in Pyrus communis: 0.0047 µmol/min/mg (crude enzyme extract) [Vioque 1994]; 0.006 µmol/min/mg (pear fruit prior homogenization) [Vioque 1994]
Source tissue in Pyrus communis: fruit [Vioque 1998, Vioque 1994, Kondo 2007]; pericarp [Vioque 1998]; exocarp [Kondo 2007]
pH optimum in Pyrus communis: 6.7 (assay at) [Vioque 1998]
Temperature optimum in Pyrus communis: 28 °C (assay at) [Vioque 1998]; 28 °C (2 optima at 28°C and 38°C) [Vioque 1994]; 38 °C (2 optima at 28°C and 38°C) [Vioque 1994]
Stability in Pyrus communis: highly unstable under assay conditions [Vioque 1998]
Storage in Pyrus communis: -20°C, 30% glycerol, stable for 11 days [Vioque 1994]; 2°C, 30% glycerol, loss of 30% activity after 24 h [Vioque 1994]; 2°C, 30% glycerol, loss of 85% activity after 7 h [Vioque 1994]
Purification in Pyrus communis: partial [Vioque 1998]

Enzyme: EC 1.14.17.4: aminocyclopropanecarboxylate oxidase.
Names used in Malus domestica: 1-aminocyclopropane-1-carboxylic acid oxidase [Binnie 2009, Dilley 2013a, Dilley 2013b, Houben 2019]; ACC oxidase [Binnie 2009, Dilley 2013a, Dilley 2013b]; ACO [Binnie 2009, Houben 2019]; MD-ACO1 [Binnie 2009]; MD-ACO2 [Binnie 2009]; MD-ACO3 [Binnie 2009]; ACCO1 [Dilley 2013a, Dilley 2013b]; ACCO [Dilley 2013b]; ACC-oxidase [Houben 2019]
Protein in Solanum lycopersicum: studied in [Zhang 1995, Zhang 1997, Pirrung 1999, Mirica 2008a, Brisson 2012]; ACO1 (P05116), ACO2 (P07920), ACO4 (P24157) (ACO1 (P05116): isozyme ACO1; ACO2 (P07920): isozyme ACO2; ACO4 (P24157): isozyme ACO3) [Bidonde 1998]; isozyme ACO1 [Thrower 2001]; A4ZYQ6, ACO1 (P05116), ACO4 (P24157), LE-ACO4 (Q9ZWP2) (A4ZYQ6: cultivar Lichun; ACO1 (P05116): cultivar Lichun; ACO4 (P24157): cultivar Lichun; LE-ACO4 (Q9ZWP2): cultivar Lichun) [Yu 2011]; ACO1 (P05116), ACO4 (P24157) (ACO1 (P05116): cv. VF36, formerly Lycopersicon esculentum; ACO4 (P24157): cv. VF36, formerly Lycopersicon esculentum) [Chersicola 2017]; ACO1 (P05116), ACO4 (P24157), A4ZYQ6, ACO2 (A0A3Q7J2L5), ACO4 (A0A3Q7F7I3), aco5 (Q6A1K7), LOC101266529 (A0A3Q7GUK8) [Houben 2019]
Names used in Solanum lycopersicum: ACO [Bidonde 1998, Houben 2019]; 1-aminocyclopropane-1-carboxylic acid oxidase [Mirica 2008a, Brisson 2012, Houben 2019]; ACC oxidase [Mirica 2008a, Brisson 2012]; ACCO [Mirica 2008a, Brisson 2012]; ethylene-forming enzyme [Mirica 2008a]; Aco1 (isoform) [Yu 2011]; Aco3 (isoform) [Yu 2011]; ACO4 (isoform) [Yu 2011]; ACO6 (isoform) [Yu 2011]; 1-aminocyclopropane-1-carboxylate oxidase [Chersicola 2017]; LeACO1 [Chersicola 2017]; LeACO4 [Chersicola 2017]; ACC-oxidase [Houben 2019]; SlACO1 [Houben 2019]; SlACO2 [Houben 2019]; SlACO3 [Houben 2019]; SlACO4 [Houben 2019]; SlACO5 [Houben 2019]; SlACO6 [Houben 2019]; Solyc02g036350 [Houben 2019]; Solyc02g081190 [Houben 2019]; Solyc06g060070 [Houben 2019]; Solyc07g026650 [Houben 2019]; Solyc07g049530 [Houben 2019]; Solyc07g049550 [Houben 2019]; Solyc12g005940 [Houben 2019]
Protein in Cucumis melo: var. Galia [Smith 1993]; cantaloupe [Pirrung 1999]; var. reticulatus, Galia muskmelon, an Israeli melon hybrid [Nunez-Palenius 2007]; L. var Galia [Smith 1992]; studied in [Huang 2010]
Names used in Cucumis melo: ACC oxidase [Nunez-Palenius 2007]; 1-aminocyclopropane-1-carboxylic acid oxidase (gene CM-ACO1) [Huang 2010]
Protein in Pyrus communis: cv.Blanquilla [Vioque 1998, Vioque 1994]; var. La France, gene ACO1 [Kondo 2007]
Names used in Pyrus communis: ACC oxidase [Kondo 2007]; Aco1 [Kondo 2007]

References:
[Dong 1992] Dong, J.G.; Fernandez-Maculet, J.C.; Yang, S.F. Purification and characterization of 1-aminocyclopropane-1-carboxylate oxidase from apple fruit (1992), Proc. Natl. Acad. Sci. USA, 89, 9789-9793.
[Fernandez-Maculet 1993] Fernandez-Maculet, J.C.; Dong, J.G.; Yang, S.F. Activation of 1-aminocyclopropane-1-carboxylate oxidase by carbon dioxide (1993), Biochem. Biophys. Res. Commun., 193, 1168-1173.
[Smith 1993] Smith, J.J.; John, P. Activation of 1-aminocyclopropane-1-carboxylate oxidase by bicarbonate/carbon dioxide (1993), Phytochemistry, 32, 1381-1386.
[Zhang 1995] Zhang, Z.; Schofield, C.J.; Baldwin, J.E.; Thomas, P.; John, P. Expression, purification and characterization of 1-aminocyclopropane-1-carboxylate oxidase from tomato in Escherichia coli (1995), Biochem. J., 307, 77-85.
[Mizutani 1995] Mizutani, F.; Dong, J.G.; Yang, S.F. Effect of pH on CO2-activated 1-aminocyclopropane-1-carboxylate oxidase activity from apple fruit (1995), Phytochemistry, 39, 751-755.
[Zhang 1997] Zhang, Z.H.; Barlow, J.N.; Baldwin, J.E.; Schofield, C.J. Metal-catalyzed oxidation and mutagenesis studies on the iron(II) binding site of 1-aminocyclopropane-1-carboxylate oxidase (1997), Biochemistry, 36, 15999-16007.
[Vioque 1998] Vioque, B.; Castellano, J.M. In vivo and in vitro 1-aminocyclopropane-1-carboxylic acid oxidase activity in pear fruit: role of ascorbate and inactivation during catalysis (1998), J. Agric. Food Chem., 46, 1706-1711.
[Bidonde 1998] Bidonde, S.; Ferrer, M.A.; Zegzouti, H.; Ramassamy, S.; Latche, A.; Pech, J.C.; Hamilton, A.J.; Grierson, D.; Bouzayen, M. Expression and characterization of three tomato 1-aminocyclopropane-1-carboxylate oxidase cDNAs in yeast (1998), Eur. J. Biochem., 253, 20-26.
[Pirrung 1999] Pirrung, M.C. Ethylene biosynthesis from 1-aminocyclopropanecarboxylic acid (1999), Acc. Chem. Res., 32, 711-718.
[Charng 2001] Charng, Y.; Chou, S.J.; Jiaang, W.T.; Chen, S.T.; Yang, S.F. The catalytic mechanism of 1-aminocyclopropane-1-carboxylic acid oxidase (2001), Arch. Biochem. Biophys., 385, 179-185.
[Thrower 2001] Thrower, J.S.; Blalock, R.; Klinman, J.P. Steady-state kinetics of substrate binding and iron release in tomato ACC oxidase (2001), Biochemistry, 40, 9717-9724.
[Vioque 1994] Vioque, B.; Castellano, J.M. Extraction and biochemical characterization of 1-aminocyclopropane-1-carboxylic acid oxidase from pear (1994), Physiol. Plant., 90, 334-338.
[Nunez-Palenius 2007] Nunez-Palenius, H.G.; Klee, H.J.; Huber, D.J.; Cantliffe, D.J. A single insertion of ACC oxidase gene in antisense orientation extends the shelf life in muskmelon "Galia" hybrid parental line (Cucumis melo L. var. reticulatus Ser.) (2007), Acta Hortic., 731, 421-426.
[Kondo 2007] Kondo, S.; Yamada, H.; Setha, S. Effect of jasmonates differed at fruit ripening stages on 1-aminocyclopropane-1-carboxylate (ACC) synthase and ACC oxidase gene expression in pears (2007), J. Am. Soc. Hort. Sci., 132, 120-125.
[Mirica 2008a] Mirica, L.M.; Klinman, J.P. The nature of O2 activation by the ethylene-forming enzyme 1-aminocyclopropane-1-carboxylic acid oxidase (2008), Proc. Natl. Acad. Sci. USA, 105, 1814-1819.
[Binnie 2009] Binnie, J.E.; McManus, M.T. Characterization of the 1-aminocyclopropane-1-carboxylic acid (ACC) oxidase multigene family of Malus domestica Borkh (2009), Phytochemistry, 70, 348-360.
[Smith 1992] Smith, J.; Ververidis, P.; John, P. Characterization of the ethylene-forming enzyme partially purified from melon (1992), Phytochemistry, 31, 1485-1494.
[Huang 2010] Huang, S.; Sawaki, T.; Takahashi, A.; Mizuno, S.; Takezawa, K.; Matsumura, A.; Yokotsuka, M.; Hirasawa, Y.; Sonoda, M.; Nakagawa, H.; Sato, T. Melon EIN3-like transcription factors (CmEIL1 and CmEIL2) are positive regulators of an ethylene- and ripening-induced 1-aminocyclopropane-1-carboxylic acid oxidase gene (CM-ACO1) (2010), Plant Sci., 178, 251-257.
[Dilley 2013a] Dilley, D.R.; Wang, Z.; Kadirjan-Kalbach, D.K.; Ververidis, F.; Beaudry, R.; Padmanabhan, K. 1-Aminocyclopropane-1-carboxylic acid oxidase reaction mechanism and putative post-translational activities of the ACCO protein (2013), AoB plants, 5, plt031.
[Brisson 2012] Brisson, L.; El Bakkali-Taheri, N.; Giorgi, M.; Fadel, A.; Kaizer, J.; Reglier, M.; Tron, T.; Ajandouz, e.l..H.; Simaan, A.J. 1-Aminocyclopropane-1-carboxylic acid oxidase: insight into cofactor binding from experimental and theoretical studies (2012), J. Biol. Inorg. Chem., 17, 939-949.
[Yu 2011] Yu, M.; Shen, L.; Zhang, A.; Sheng, J. Methyl jasmonate-induced defense responses are associated with elevation of 1-aminocyclopropane-1-carboxylate oxidase in Lycopersicon esculentum fruit (2011), J. Plant Physiol., 168, 1820-1827.
[Dilley 2013b] Dilley, D.R.; Wang, Z.; Kadirjan-Kalbach, D.K.; Ververidis, F.; Beaudry, R.; Padmanabhan, K. 1-Aminocyclopropane-1-carboxylic acid oxidase reaction mechanism and putative post-translational activities of the ACCO protein (2013), AoB Plants, 5, plt03 .
[Chersicola 2017] Chersicola, M.; Kladnik, A.; Tu?ek ?nidari?, M.; Mrak, T.; Gruden, K.; Dermastia, M. 1-Aminocyclopropane-1-carboxylate oxidase induction in tomato flower pedicel phloem and abscission related processes are differentially sensitive to ethylene (2017), Front. Plant Sci., 8, 464 .
[Houben 2019] Houben, M.; Van de Poel, B. 1-Aminocyclopropane-1-carboxylic acid oxidase (ACO) the enzyme that makes the plant hormone ethylene (2019), Front. Plant Sci., 10, 695.